Organism: Desulfovibrionales
Source: RegPrecise 3
Regulator type: Transcription factor
Genomes: Desulfovibrio desulfuricans G20 (20 genes); Desulfovibrio vulgaris Hildenborough (23 genes); Desulfovibrio vulgaris str. Miyazaki F (25 genes); Desulfohalobium retbaense DSM 5692 (7 genes); Desulfomicrobium baculatum DSM 4028 (12 genes); Desulfovibrio salexigens DSM 2638 (22 genes); Desulfovibrio magneticus RS-1 (4 genes)
Most common sites: TTGACATTTCTGTAAG, TTTACTTTTTTGTAAA, TTGACATATATGTCAA, TTTGCAAAAATGTGAT, TTGACGTTTATGTCAA, ATTGCATTTTTCTCAA

Regulated gene orthologs, most conserved first:
- amtB (Ammonium transporter): 7 of 7 genomes (Dde_2311, DVU1231, DvMF_0866, Dret_2267, Dbac_3048, Desal_3438, DMR_34890)
- glnB (Nitrogen regulatory protein P-II): 7 of 7 genomes (Dde_2310, DVU1232, DvMF_0865, Dret_2268, Dbac_3047, Desal_3437, DMR_34880)
- glnD (UTP-GlnB uridylyltransferase, GlnD): 7 of 7 genomes (Dde_2309, DVU1233, DvMF_0864, Dret_2269, Dbac_3046, Desal_3436, DMR_34870)
- glnN (Glutamine synthetase type III, GlnN (EC 6.3.1.2)): 6 of 7 genomes (Dde_0102, DVU1258, DvMF_1590, Dbac_1496, Desal_2290, DMR_10730)
- amtB2 (Ammonium transporter): 5 of 7 genomes (Dde_3492, DvMF_3023, Dret_0113, Dbac_3049, Desal_3066)
- glnB2 (Nitrogen regulatory protein P-II): 5 of 7 genomes (Dde_3493, DvMF_3024, Dret_0112, Dbac_3050, Desal_3067)
- glnA (Glutamine synthetase type I (EC 6.3.1.2)): 5 of 7 genomes (Dde_0104, DVU3392, DvMF_2099, Dret_2389, Dbac_2819)
- DVU0671 (Ferredoxin-dependent glutamate synthase): 5 of 7 genomes (Dde_1218, DVU0671, DvMF_2665, Dret_0402, Desal_3587)
- nifA-1 (transcriptional regulator, NifA subfamily, Fis Family): 5 of 7 genomes (Dde_1635, DVU1949, DvMF_0608, Dbac_1505, Desal_1531)
- glnQ (ABC-type polar amino acid transport system, ATPase component): 4 of 7 genomes (Dde_1428, DVU2343, DvMF_3151, Desal_1519)
- gltJ (amino acid ABC transproter, permease protein, His/Glu/Gln/Arg/opine family): 4 of 7 genomes (Dde_1430, DVU2341, DvMF_3153, Desal_1521)
- gltB-1 (Glutamate synthase, large subunit (gltB-1)): 3 of 7 genomes (Dde_1814, DVU1823, DvMF_0546)
- gltB (Glutamate synthase, large subunit (gltB)): 3 of 7 genomes (Dde_1816, DVU1821, DvMF_0544)
- iorA (indolepyruvate ferredoxin oxidoreductase, alpha subunit, putative): 3 of 7 genomes (DVU1951, DvMF_0610, Desal_1533)
- iorB (indolepyruvate ferredoxin oxidoreductase, beta subunit, putative): 3 of 7 genomes (DVU1950, DvMF_0609, Desal_1532)
- nifA-2 (transcriptional regulator, NifA, Fis Family): 2 of 7 genomes (DvMF_2528, Desal_0518)

Regulog: NifA-1 - Desulfovibrionales
Biological process: Nitrogen assimilation
Regulator family: Fis
